A KEGG ortholog group

Reactions catalysed
  Dimethylallyl diphosphate + Lycopene + Acceptor + H2O <=> Nonaflavuxanthin + Reduced acceptor + Diphosphate (R12283)
  Dimethylallyl diphosphate + Nonaflavuxanthin + Acceptor + H2O <=> Flavuxanthin + Reduced acceptor + Diphosphate (R12284)

Name of this ortholog: lycopene elongase/hydratase (flavuxanthin-forming)
KEGG ortholog K23155
Symbol: crtEb
EC: 2.5.1.149
